Pyrethrins
Aedes aegypti, Comparative Toxicogenomics Database, MeSH D011722

Interactions in context:
- PARA protein affects the susceptibility to Pyrethrins (PMID 29064635)
